Text mining of the figure suggests these Homo sapiens genes: SMG1, UPF2, UPF1, UPF3B, SMG6, XRN1
Text mining of the figure suggests these Mus musculus genes: Smg1, Upf2, Upf1, Upf3b, Smg6, Xrn1

Caption: Simplified canonical model of NMD pathway activation (A) in human cells which is controlled by three different ways so far and yet to be identified (B). Inter-individual variation of NMD efficiency due to transcript variants modifies the presentation of clinical phenotypes and response to the PTC read-through drug PTC124 treatment (B). At early ER stress, UPR suppresses NMD to provide maximum capacity of UPR proteins replenishment. Once ER stress is being resolved, the UPR is downregulated, while NMD is supposed to return to its normal activity to eliminate unproductive transcript isoforms, thereby leading to further downregulation of the UPR as UPR transcripts isoforms are NMD specific targets. Unresolved ER stress induces apoptosis which in turn suppresses NMD pathway to execute the cell to avoid deleterious outcomes (C) (, , , ).
Paper: Consequences for Pancreatic β-Cell Identity and Function of Unregulated Transcript Processing. Seyed M. Ghiasi, et al. Front Endocrinol (Lausanne). 2021;12:625235. PMC7984428, F2
Pathway figure: Simplified canonical model of NMD pathway activation (A) in human cells which is controlled by three different ways so far and yet to be identified (B)
